Organisms with evidence: Neisseria gonorrhoeae MS11, Campylobacter jejuni, Bacillus cereus ATCC 14579, Pseudomonas aeruginosa, Bacteroides fragilis NCTC 9343
Source: MetaCyc
The source copy stores no step order; order and directions below are inferred from shared metabolites.

Reactions in order:
1. UDP-N-acetyl-α-D-glucosamine => UDP-2-acetamido-2,6-dideoxy-α-D-xylo-hex-4-ulose + H2O (EC 4.2.1.135)
   enzyme: UDP-N-acetylglucosamine C-6 dehydratase [Neisseria gonorrhoeae], encoded by pglD (A0A1D3EM50)
   enzyme: UDP-N-acetylglucosamine C-6 dehydratase [Campylobacter jejuni], encoded by pglF (Cj1120c); cofactors: NAD+
   enzyme: UDP-N-acetylglucosamine 4,6-dehydratase (configuration-retaining) [Bacillus cereus], encoded by BC_3750 (Q81A42); cofactors: NAD+
   enzyme: UDP-N-acetylglucosamine 4,6-dehydratase [Pseudomonas aeruginosa], encoded by wbpM (Q9KIC5); cofactors: NAD+; located in inner membrane (sensu Gram-negative Bacteria)
2. UDP-2-acetamido-2,6-dideoxy-α-D-xylo-hex-4-ulose + L-glutamate <=> UDP-2-acetamido-4-amino-2,4,6-trideoxy-α-D-galactose + 2-oxoglutarate (EC 2.6.1.92)
   enzyme: UDP-acetamido-4-amino-6-deoxygalactopyranose transaminase [Bacteroides fragilis], encoded by wcfR (Q5LFK4); cofactors: pyridoxal 5'-phosphate
   enzyme: UDP-2-acetamido-2,6-dideoxy-α-D-xylo-hex-4-ulose aminotransferase [Bacillus cereus], encoded by BC_5273; cofactors: pyridoxal 5'-phosphate
3. ATP + UDP-2-acetamido-4-amino-2,4,6-trideoxy-α-D-galactose + 2-oxoglutarate => UDP-yelosamine + ADP + phosphate + H+ (EC 6.3.2.M1)
   enzyme: UDP-2-acetamido-4-amino-2,4,6-trideoxy-α-D-galactose:2-oxoglutarate ligase, gene not recorded (protein UDP-2-acetamido-4-amino-2,4,6-trideoxy-α-D-galactose:2-oxoglutarate ligase monomer); cofactors: Mg2+
   enzyme: UDP-2-acetamido-4-amino-2,4,6-trideoxy-alpha-D-galactose:2-oxoglutarate ligase [Bacillus cereus], encoded by BC_5272

Genes (7): pglD, pglF, BC_3750, wbpM, wcfR, BC_5273, BC_5272

The pathway described above is: UDP-yelosamine biosynthesis

Identifier: PWY-7842
Pathway class: UDP-sugar Biosynthesis
Expected taxonomic range: Bacteria
